RHEA:58736: 5-methyl-UTP + H2O = 5-methyl-UMP + diphosphate + H(+)

Participants:
- 5-methyl-UTP [TTP(4−)]: CHEBI:63527; formula C10H13N2O15P3, charge -4; SMILES Cc1cn([C@@H]2O[C@H](COP(=O)([O-])OP(=O)([O-])OP(=O)([O-])[O-])[C@@H](O)[C@H]2O)c(=O)[nH]c1=O
- H2O [water]: CHEBI:15377; formula H2O, charge 0; SMILES O
- 5-methyl-UMP [TMP(2−)]: CHEBI:142797; formula C10H13N2O9P, charge -2; SMILES Cc1cn([C@@H]2O[C@H](COP(=O)([O-])[O-])[C@@H](O)[C@H]2O)c(=O)[nH]c1=O
- diphosphate [diphosphate(3−)]: CHEBI:33019; formula HO7P2, charge -3; SMILES O=P([O-])([O-])OP(=O)([O-])O
- H(+) [hydron]: CHEBI:15378; formula H, charge 1; SMILES [H+]
Reaction SMILES (left to right): CC1=CN([C@@H]2O[C@H](COP(=O)([O-])OP(=O)([O-])OP(=O)([O-])[O-])[C@@H](O)[C@H]2O)C(=O)NC1=O.[H]O[H]>>CC1=CN([C@@H]2O[C@H](COP(=O)([O-])[O-])[C@@H](O)[C@H]2O)C(=O)NC1=O.O=P([O-])([O-])OP(=O)([O-])O.[H+]
Status: approved, chemically balanced.
Gene Ontology function: GO:0047429 nucleoside triphosphate diphosphatase activity
Specific form of: a ribonucleoside 5'-triphosphate + H2O = a ribonucleoside 5'-phosphate + diphosphate + H(+) (RHEA:23996)

Enzymes curated in Swiss-Prot (4 proteins, 4 organisms):
- Bacillus subtilis (strain 168): maf, dTTP/UTP pyrophosphatase (Q02169; experimental; PMID:24210219)
- Escherichia coli (strain K12): yhdE, dTTP/UTP pyrophosphatase (P25536; experimental; PMID:24210219)
- Homo sapiens (Human): ASMTL, Probable bifunctional dTTP/UTP pyrophosphatase/methyltransferase protein (O95671; experimental; PMID:24210219)
- Saccharomyces cerevisiae (strain ATCC 204508 / S288c) (Baker's yeast): YOR111W, dTTP/UTP pyrophosphatase (Q99210; experimental; PMID:24210219)

Literature: PMID:24210219
